Type: synthetic organic

Targets:
- CoV 3C-like (main) protease (inhibitor, inhibition; pIC50 6.9; hcov-oc43; PMID 40400488)
- CoV 3C-like (main) protease (inhibitor, inhibition; pIC50 6.7; sars-cov-2; PMID 40400488)

Ligand: compound 28f [PMID: 40400488]